cortisone (Homo sapiens): relations recorded in Recon X
These relations were computed from reaction records, so a cited paper may support only one of the underlying steps.

cortisone is produced from cortisol [PMID 1885595, 2889032, 7859916, 11673786, 15466942].
cortisone is used to produce cortisol [PMID 7859916, 11673786, 15466942].